Khsrp (MGI:MGI:1336214)
Organism: Mus musculus
Type: Gene Ontology causal activity model

Annotated activities:
- Khsrp has mRNA binding [direct assay: PMID 22844247]
- Khsrp acts causally upstream of or within regulation of miRNA metabolic process [direct assay: PMID 22844247]
- Khsrp acts causally upstream of or within mRNA catabolic process [direct assay: PMID 22844247]
Other statements:
- Khsrp (located in cytoplasmic stress granule) [direct assay: PMID 21933836]